TFB2 (SGD:S000006043)
Organism: Saccharomyces cerevisiae S288C
Type: Gene Ontology causal activity model

Annotated activities:
- TFB2 has double-stranded DNA binding [direct assay: PMID 19897425]
- TFB2 acts in transcription by RNA polymerase II [direct assay: PMID 19818408]
- TFB2 acts in nucleotide-excision repair [mutant phenotype: PMID 9235928]
Other statements:
- TFB2 (part of nucleotide-excision repair factor 3 complex) [physical interaction: PMID 10681587]
- TFB2 (part of transcription factor TFIIH core complex) [direct assay: PMID 19818408]
- TFB2 (part of transcription factor TFIIH holo complex) [direct assay: PMID 19818408]